HSD11B2 deficiency
KEGG variant 3291v1, Homo sapiens
Type: Loss of function
Gene: HSD11B2  hydroxysteroid 11-beta dehydrogenase 2

[Variations]
- mutations; OmimVar: 614232

[Networks]
- Steroid hormone biosynthesis (nt06019)

[Diseases]
- Apparent mineralocorticoid excess syndrome (H00259)

[References]
- Atanasov AG et al. Impaired protein stability of 11beta-hydroxysteroid dehydrogenase type 2: a novel mechanism of apparent mineralocorticoid excess. J Am Soc Nephrol 18:1262-70 (2007) PMID:17314322
